RHEA:84631: (2E,7Z,10Z,13Z)-hexadecatetraenoyl-CoA + H2O = (3S)-hydroxy-(7Z,10Z,13Z)-hexadecatrienoyl-CoA

Participants:
- (2E,7Z,10Z,13Z)-hexadecatetraenoyl-CoA [(2E,7Z,10Z,13Z)-hexadecatetraenoyl-CoA(4−)]: CHEBI:233792; formula C37H54N7O17P3S, charge -4; SMILES CC/C=C\C/C=C\C/C=C\CCC/C=C/C(=O)SCCNC(=O)CCNC(=O)[C@H](O)C(C)(C)COP(=O)([O-])OP(=O)([O-])OC[C@H]1O[C@@H](n2cnc3c(N)ncnc32)[C@H](O)[C@@H]1OP(=O)([O-])[O-]
- H2O [water]: CHEBI:15377; formula H2O, charge 0; SMILES O
- (3S)-hydroxy-(7Z,10Z,13Z)-hexadecatrienoyl-CoA [(3S,7Z,10Z,13Z)-3-hydroxyhexadecatrienoyl-CoA(4−)]: CHEBI:233843; formula C37H56N7O18P3S, charge -4; SMILES CC/C=C\C/C=C\C/C=C\CCC[C@H](O)CC(=O)SCCNC(=O)CCNC(=O)[C@H](O)C(C)(C)COP(=O)([O-])OP(=O)([O-])OC[C@H]1O[C@@H](n2cnc3c(N)ncnc32)[C@H](O)[C@@H]1OP(=O)([O-])[O-]
Reaction SMILES (left to right): CC/C=C\C/C=C\C/C=C\CCC/C=C/C(=O)SCCNC(=O)CCNC(=O)[C@H](O)C(C)(C)COP(=O)([O-])OP(=O)([O-])OC[C@H]1O[C@@H](N2C=NC3=C2N=CN=C3N)[C@H](O)[C@@H]1OP(=O)([O-])[O-].[H]O[H]>>CC/C=C\C/C=C\C/C=C\CCC[C@H](O)CC(=O)SCCNC(=O)CCNC(=O)[C@H](O)C(C)(C)COP(=O)([O-])OP(=O)([O-])OC[C@H]1O[C@@H](N2C=NC3=C2N=CN=C3N)[C@H](O)[C@@H]1OP(=O)([O-])[O-]
Status: preliminary, chemically balanced.
Gene Ontology function: GO:0018812 3-hydroxyacyl-CoA dehydratase activity
Comment: Inferred from experimental evidence in parent RHEA:78915.
Specific form of: a long-chain (3S)-3-hydroxy fatty acyl-CoA = a long-chain (2E)-enoyl-CoA + H2O (RHEA:78915)

Enzymes curated in Swiss-Prot (4 proteins, 4 organisms):
- Homo sapiens (Human): HADHA, Trifunctional enzyme subunit alpha, mitochondrial (P40939; physiological direction left-to-right; curator inference; PMID:1550553, PMID:38372965, PMID:8135828, PMID:8163672)
- Mus musculus (Mouse): Hadha, Trifunctional enzyme subunit alpha, mitochondrial (Q8BMS1; physiological direction left-to-right; by similarity)
- Rattus norvegicus (Rat): Hadha, Trifunctional enzyme subunit alpha, mitochondrial (Q64428; physiological direction left-to-right; by similarity)
- Sus scrofa (Pig): HADHA, Trifunctional enzyme subunit alpha, mitochondrial (Q29554; physiological direction left-to-right; by similarity)

Literature: PMID:26474213
